An enzyme

## Reaction
ATP + citrate + L-glutamate = ADP + phosphate + beta-citryl-L-glutamate

## Reactions in KEGG
ATP + Citrate + L-Glutamate <=> ADP + Orthophosphate + beta-Citryl-L-glutamate (R10677)

## Substrates
ATP; citrate; L-glutamate

## Products
ADP; phosphate; beta-citryl-L-glutamate

## Pathways
Alanine, aspartate and glutamate metabolism (map00250)
Metabolic pathways (map01100)

The enzyme described above: beta-citrylglutamate synthase
EC 6.3.1.17
Class: Ligases > Forming carbon-nitrogen bonds > Acid-D-ammonia (or amine) ligases (amide synthases)
Systematic name: citrate:L-glutamate ligase (ADP-forming)
Also called: NAAG synthetase I; NAAGS-I; RIMKLB (gene name) (ambiguous)

## Comment
The enzyme, found in animals, also has the activity of EC 6.3.2.41, N-acetylaspartylglutamate synthase.

## Orthologs
beta-citrylglutamate/N-acetylaspartylglutamate synthase (RIMKLB, NAAGS-I, K18310): human RIMKLB

## History
EC 6.3.1.17 created 2014

## References
Collard F et al. Molecular identification of N-acetylaspartylglutamate synthase and beta-citrylglutamate synthase. J Biol Chem 285:29826-33 (2010) PMID:20657015
